Class: enzyme

Members:
1. pyruvate kinase M1/2: PKM (pyruvate kinase M1/2)
2. pyruvate kinase L/R: PKLR (pyruvate kinase L/R)

Target family: Pyruvate kinases (EC 2.7.1.40)